ZBTB45 (zinc finger and BTB domain containing 45)
Signalling relations curated in SPIKE. Organism: Homo sapiens.

- Interacts with: AP2M1 (IP) [PMID 16713569]; UBE2I (IP) [PMID 16713569]; MED31 (IP) [PMID 16169070]; C1QBP (IP) [PMID 16713569]